Pathway figure: Rare Autoinflammatory Diseases
Paper: Rare Autoinflammatory Diseases. Özge Başaran, et al. Turk Arch Pediatr. 2022 Jan;57(1):18-25. PMC8867516, F1
Text mining of the figure suggests these Homo sapiens genes: CGAS, STAT2, TBK1, IFNAR1, IFNAR2, TYK2, JAK1, STAT1, IRF3
Text mining of the figure suggests these Mus musculus genes: Cgas, Stat2, Tbk1, Ifnar1, Ifnar2, Tyk2, Jak1, Stat1, Irf3, Psmb8

Caption: The interferon pathway. Gain-of-function mutations causing the constitutive activation STING drive SAVI. For CANDLE disease, after IFN activation, cells with mutated proteasome will not be able to remove waste proteins. Misfolded proteins will accumulate and this cellular stress leads to excessive type 1 IFNs secretion. SAVI, STING-associated vasculopathy with onset in infancy; STING, stimulator of interferon genes protein; CANDLE, chronic atypical neutrophilic dermatosis with lipodystrophy and elevated temperature; IFN, interferon.
